fluoromethyl 2,2-difluoro-1-(trifluoromethyl)vinyl ether
Rattus norvegicus, Comparative Toxicogenomics Database, MeSH C078742

Effects on cell and tissue processes:
- fluoromethyl 2,2-difluoro-1-(trifluoromethyl)vinyl ether results in increased cell death, in Neuroglia, Cell Line, Tumor (PMID 12603078)
- fluoromethyl 2,2-difluoro-1-(trifluoromethyl)vinyl ether results in increased positive regulation of urine volume, in Urine (PMID 9637657)
